Text mining of the figure suggests these Homo sapiens genes: RELA, SYT1, GORASP1, WNK1, NFKBIA, USP48, IKBKG, IKBKB, CHUK, TNF, MYMX

Caption: USP48 downregulation induces the activation of the NF-κB pathway. In control (scControl) untreated conditions, p65 is sequestered in the cytoplasm by IκBα. Upon TNFα stimulation, IκBα is phosphorylated by the IKKα:IKKβ:NEMO complex, resulting in IκBα ubiquitination and subsequent proteasomal degradation. As a consequence, the liberated p65 translocates to the nucleus, where it activates the transcription of target genes and can interact with USP48. When USP48 is downregulated (siUSP48), p65 levels increase –mainly in the nucleus– inducing the transcriptional activation of NF-κB target genes, even without TNFα stimulation. The levels of p65 further increase in the nucleus upon TNFα treatment, in an additive response, thus resulting in further transactivation of target genes.
Paper: Ubiquitin Specific Protease USP48 Destabilizes NF-κB/p65 in Retinal Pigment Epithelium Cells. Serena Mirra, et al. Int J Mol Sci. 2022 Sep;23(17):9682. PMC9456453, F6
Pathway figure: Ubiquitin Specific Protease USP48 Destabilizes NFKB/p65 in Retinal Pigment Epithelium Cells
